Reaction: UDP + flavanone 7-O-beta-D-glucoside = UDP-alpha-D-glucose + a flavanone
Not balanced or not checked.
Compounds:
- UDP (MNXM1102128; chebi:58223), C9H11N2O12P2, charge -3, SMILES O=C1C=CN([C@@H]2O[C@H](COP(=O)([O-])OP(=O)([O-])[O-])[C@@H](O)[C@H]2O)C(=O)N1
- flavanone 7-O-beta-D-glucoside (MNXM6134; chebi:27590), C21H22O8, charge 0, SMILES O=C1CC(C2=CC=CC=C2)OC2=C1C=CC(O[C@@H]1O[C@H](CO)[C@@H](O)[C@H](O)[C@H]1O)=C2
- UDP-alpha-D-glucose (MNXM1364019; chebi:58885), C15H22N2O17P2, charge -2, SMILES O=C1C=CN([C@@H]2O[C@H](COP(=O)([O-])OP(=O)([O-])O[C@H]3O[C@H](CO)[C@@H](O)[C@H](O)[C@H]3O)[C@@H](O)[C@H]2O)C(=O)N1
- a flavanone (MNXM730000; metacycM:FLAVANONES), C15H2O2*10, charge 0, SMILES [*]C1=C([*])C([*])=C(C2OC3=C([*])C([*])=C([*])C([*])=C3C(=O)C2[*])C([*])=C1[*]

The same reaction in each source database:
- MetaCyc: UDP-alpha-D-glucose + a flavanone => a flavanone-7-O-beta-D-glucoside + UDP

Names: flavanone 7-O-beta-glucosyltransferase
EC numbers: 2.4.1.185 (flavanone 7-O-beta-glucosyltransferase)
Source identifiers: MetaCyc 2.4.1.185-RXN
MetaNetX MNXR152467
